MNXR110684: R06961

Reaction: delta-Carotene (MNXM737154) = alpha-zeacarotene (MNXM738874)
Not balanced or not checked.
Compounds:
- delta-Carotene (MNXM737154; keggC:C08586), C40H56, charge 0, SMILES CC(C)=CCC/C(C)=C/C=C/C(C)=C/C=C/C(C)=C/C=C/C=C(C)/C=C/C=C(C)/C=C/[C@H]1C(C)=CCCC1(C)C
- alpha-zeacarotene (MNXM738874; metacycM:CPD-7422), C40H58, charge 0, SMILES CC(C)=CCC/C(C)=C/CC/C(C)=C/C=C/C(C)=C/C=C/C=C(C)/C=C/C=C(C)/C=C/[C@H]1C(C)=CCCC1(C)C

The same reaction in each source database:
- KEGG R06961: alpha-Zeacarotene <=> delta-Carotene
- ModelSEED rxn04770 (R06961): alpha-Zeacarotene = 2 H+ + delta-Carotene
